Candidate Homo sapiens genes, from OCR of the figure and alias matching: BAD, GSK3B, CTNNB1, CCND1

Caption: Apoptotic and necrotic targets modulate viability of epithelial responder cells by eliciting multiple recognition-dependent signaling pathways. The recognition of dead cells, either apoptotic (A) or necrotic (B), by non-professional phagocytes such as kidney PTECs is coupled with multiple signaling events that modulate cell viability. Alterations in responder cell viability occur through synergistic changes in proliferation and survival. Apoptotic and necrotic targets produce opposite effects on PTEC viability. Apoptotic targets decrease responder cell viability through a combination of decreased proliferation and increased apoptotic death. In contrast, necrotic targets increase viability by increasing proliferation and decreasing responder cell death. These recognition-dependent responses to apoptotic and necrotic targets are elicited by directionally opposite responses in the activity of multiple pathways and signaling elements, including β-catenin-dependent transcriptional activity and activity of the kinases Akt, GSK3β, ERK1/2, and p38. Pathways and signaling elements can be grouped into those that are Akt-dependent (within the keystone outline) and those that are Akt-independent (outside the keystone). For example, in response to apoptotic targets, proapoptotic effects include decreased inhibition of Bad (Akt-dependent) and increased activity of caspase-8 (Akt-independent), whereas antiproliferative effects include decreased abundance of cyclin D1 (Akt-dependent) and decreased activity of ERK1/2 (Akt-independent). Arrowheads beside the boxed signaling element indicate the overall effect of the target on the activity of the signaling element irrespective of phosphorylation status. The arrow connecting p38 and GSK3β for apoptotic targets (A) is dashed to indicate that this pathway is counter-regulatory and opposes the proapoptotic effects of Akt inhibition. The effect of Akt inhibition predominates over that of p38 activation with respect to GSK3β activity. lef, lymphoid enhancer factor.
Paper: Recognition-dependent Signaling Events in Response to Apoptotic Targets Inhibit Epithelial Cell Viability by Multiple Mechanisms. Vimal A. Patel, et al. J Biol Chem. 2012 Apr 20;287(17):13761-13777. PMC3340168, F13
Pathway figure: Apoptotic and necrotic targets modulate viability of epithelial responder cells by eliciting multiple recognition-dependent signaling pathways
